AP2M1: innate immunity interactions
Curated in InnateDB. Organism: Homo sapiens.

CTLA4 physically associates with AP2M1 (physical association). surface plasmon resonance, PMID 11583591